Caption: The biosynthetic pathway of ginkgolides and bilobalide in Ginkgo biloba. MEP: methylerythritol 4-phosphate; MVA: mevalonate; AACT: acetyl-CoA C-acetyltransferase; HMGS: 3-Hydroxy-3-methylglutaryl-CoA synthase; HMGR: 3-Hydroxy-3-methylglutaryl-CoA reductase; MVK: mevalonate kinase; PMK: Phosphomevalonate Kinase; MPDC: Diphospho-MVA decarboxylase; IPPI: Isopentenyl diphosphate isomerase; FPPS: Farnesyl diphosphate synthase; GGPPS: Geranylgeranyl diphosphate synthase.
Paper: Molecular Cloning, Characterization, and Functional Analysis of Acetyl-CoA C-Acetyltransferase and Mevalonate Kinase Genes Involved in Terpene Trilactone Biosynthesis from Ginkgo biloba. Qiangwen Chen, et al. Molecules. 2017 Jan;22(1):74. PMC6155782, F1
Pathway figure: The biosynthetic pathway of ginkgolides and bilobalide in Ginkgo biloba
